A compound

[Properties]
- Formula: C11H9N3
- Exact mass: 183.0796
- Mol weight: 183.2093

This compound is 2-Amino-9H-pyrido[2,3-b]indole.
KEGG compound C19186
Also called: 2-Amino-alpha-carboline; A-alpha-C

[Cross-references]
- CAS: 26148-68-5
- PubChem: 124489858
- ChEBI: 82284
